mRNA editing enabled by APOBEC1 (Human)
Organism: Homo sapiens
Type: Gene Ontology causal activity model

Activities in causal order:
1. enzyme-substrate adaptor activity, enabled by RBM47 [direct assay: PMID 24916387]
   input: mRNA [PMID 24916387]; APOBEC1 [PMID 24916387]
   occurs in: nucleus [PMID 24916387]
   part of: cytidine to uridine editing [PMID 24916387]
   provides input for step 3 (APOBEC1 cytidine deaminase activity) [direct assay: PMID 24916387]

2. enzyme-substrate adaptor activity, enabled by A1CF [direct assay: PMID 11871661, PMID 24916387]
   input: mRNA [PMID 11871661, PMID 24916387]; APOBEC1 [PMID 24916387]
   occurs in: nucleus [PMID 24916387]
   part of: cytidine to uridine editing [PMID 24916387]
   provides input for step 3 (APOBEC1 cytidine deaminase activity) [curator inference: PMID 24916387]

3. cytidine deaminase activity, enabled by APOBEC1 [curator inference: PMID 24916387]
   input: mRNA [PMID 24916387]
   occurs in: nucleus [PMID 24916387]
   part of: cytidine to uridine editing [PMID 24916387]
   is causally upstream of, negative effect (-) step 4 (APOB low-density lipoprotein particle receptor binding) [direct assay: PMID 24916387]

4. low-density lipoprotein particle receptor binding, enabled by APOB [mutant phenotype: PMID 2563166]
   part of: low-density lipoprotein particle clearance [PMID 15797858]

Gene products: A1CF, APOB, APOBEC1, RBM47